Organism: Homo sapiens

Regulation collected from pathway and interaction resources:
1. AR (Androgen receptor) regulates transcription of [this gene product] [HTRIdb; PMID 20610535]
2. FOXA1 (Hepatocyte nuclear factor 3-alpha) induces transcription of [this gene product] [ExTRI, NTNU.Curated, PAZAR, DoRothEA confidence D; PMID 22067325]
3. FOXA2 (Hepatocyte nuclear factor 3-beta) represses transcription of [this gene product] [ExTRI, NTNU.Curated; PMID 22067325]
4. FOXP3 (Forkhead box protein P3) regulates transcription of [this gene product] [HTRIdb; PMID 20554955]
5. GATA4 (Transcription factor GATA-4) induces transcription of [this gene product] [ExTRI, NTNU.Curated; PMID 18426912]
6. HNF4A (Hepatocyte nuclear factor 4-alpha) induces transcription of [this gene product] [ExTRI, NTNU.Curated, PAZAR, DoRothEA confidence D; PMID 18426912]
7. KLF9 (Krueppel-like factor 9) induces transcription of [this gene product] [ExTRI, NTNU.Curated; PMID 18426912]
8. USF1 (Upstream stimulatory factor 1) induces transcription of [this gene product] [ExTRI, NTNU.Curated; PMID 22067325]
9. hsa-miR-224-5p targets the mRNA of [this gene product] [miRTarBase; PMID 21912701]
10. hsa-miR-383-5p targets the mRNA of [this gene product] [miRTarBase; PMID 21912701]

Intercellular roles and location: intracellular, plasma membrane, receptor, transmembrane, transmembrane predicted
SIGNOR pathways: Thyroid Hormone Metabolism

Target: DIO1
Identifier: P49895
Protein name: Type I iodothyronine deiodinase